iAM_Pv461: Biosynthesis of steroids
Organism: Plasmodium vivax Sal-1
6 reactions and 5 genes.
The model file names no subsystems; reactions are grouped by the subsystem or pathway that their identifiers have in BiGG, VMH, KEGG or MetaCyc, so a group may be only a fragment of its pathway.

1. 1-deoxy-D-xylulose-5-phosphate synthase (DXS), EC 2.2.1.7
   Glyceraldehyde 3-phosphate + H+ + Pyruvate -> CO2 + 1-deoxy-D-xylulose 5-phosphate  (chloroplast)
   Genes: PVX_082790
   Rhea 12605, 12607; KEGG R05636; MetaNetX MNXR97831

2. 1-deoxy-D-xylulose-5-phosphate reductoisomerase (DXRI), EC 1.1.1.267
   1-deoxy-D-xylulose 5-phosphate + H+ + NADPH -> 2-C-methyl-D-erythritol 4-phosphate + NADP+  (chloroplast)
   Genes: PVX_117100
   Rhea 13720, 13717; KEGG R05688; MetaNetX MNXR97830

3. 4-(cytidine 5'-diphospho)-2-C-methyl-D-erythritol kinase (CMK), EC 2.7.1.148
   4-(cytidine 5'-diphospho)-2-C-methyl-D-erythritol + ATP -> 2-phospho-4-(cytidine 5'-diphospho)-2-C-methyl-D-erythritol + ADP + H+  (chloroplast)
   Genes: PVX_097660
   Rhea 18437, 18440; KEGG R05634; MetaNetX MNXR96558

4. 2-C-methyl-D-erythritol 2,4-cyclodiphosphate synthase (MCS), EC 4.6.1.12
   2-phospho-4-(cytidine 5'-diphospho)-2-C-methyl-D-erythritol -> 2-C-methyl-D-erythritol 2,4-cyclodiphosphate + CMP  (chloroplast)
   Genes: PVX_003920
   Rhea 23864, 23867; KEGG R05637; MetaNetX MNXR101424

5. Dimethylallyl-diphosphate synthase (IDS2), EC 1.17.1.2
   1-hydroxy-2-methyl-2-(E)-butenyl 4-diphosphate + H+ + NADPH -> Dimethylallyl diphosphate + H2O + NADP+  (chloroplast)
   Genes: PVX_081535
   MetaNetX MNXR97525

6. Isopentenyl-diphosphate synthase (IDS1), EC 1.17.1.2
   1-hydroxy-2-methyl-2-(E)-butenyl 4-diphosphate + H+ + NADPH -> H2O + Isopentenyl diphosphate + NADP+  (chloroplast)
   Genes: PVX_081535
   MetaNetX MNXR100810

Genes: PVX_117100, PVX_082790, PVX_003920, PVX_097660, PVX_081535